Relations of Homo sapiens RARG in PhosphoSitePlus, through Pathway Commons

RARG has its phosphorylation controlled by AKT1 [PMID 28125680, 31740618]; CDK7 [PMID 10748061, 12032135, 12110588, 28125680]; GTF2F1 [PMID 10748061, 28125680]; MAPK3 [PMID 10748061, 28125680].
RARG has its state changed by AKT1 [PMID 7791761, 10938135, 11467847, 16093479, 16613989, 17088940 and 2 more]; MAPK3 [PMID 7791761, 10748061, 10938135, 11467847, 16093479, 16613989 and 2 more].